Organism: Homo sapiens
Source: miRTarBase
Content: experimentally tested microRNA to target interactions; genes are those of the organism named

Weak evidence from HITS-CLIP, PMID 19536157 (71):
PPP1R8, ABCG5, TAL2, F2RL1, ZG16, PRDM10, FAM3D, NEGR1, NLN, TMEM78, GJB1, ALKBH3, CLEC7A, MPPE1, TMEM174, SMIM14, KRTAP4-9, POU2F2, EDN2, KCNK5, DIP2A, MTF2, KLC3, KLHL26, PALM2AKAP2,
RRP36, PTPRN2, GALP, CMC4, MAML1, HNRNPA3, ZNF343, N4BP2, LGSN, VMP1, SLC25A26, SAMD7, CPAP, CBLB, TMPRSS11B, SETBP1, EMCN, CLLU1-AS1, GARIN1A, NDUFAF3, PAGR1, PKHD1, FIG4, CYP3A5, FHL2,
JADE3, THBS2, RAB3C, RNF8, TMEM196, TRIM27, ANKRD18A, UBE2Q1, LMTK2, CYP4F11, PPP1CB, MEOX2, GPR155, ACVRL1, AP5M1, RAD50, ARMC10, CMKLR1, PPP1R3E, CSNK1A1, MAT1A

Weak evidence from HITS-CLIP, PMID 23313552 (9):
- DHCR24 (24-dehydrocholesterol reductase)
- GOLGA5 (golgin A5)
- LSM3 (LSM3 homolog, U6 small nuclear RNA and mRNA degradation associated)
- MIDN (midnolin)
- MTA1 (metastasis associated 1)
- ZNF208 (zinc finger protein 208)
- ZNF480 (zinc finger protein 480)
- ZNF594 (zinc finger protein 594)
- ZNF682 (zinc finger protein 682)

Weak evidence from HITS-CLIP, PMID 23824327 (192):
RBFOX1, SLC39A9, SLCO3A1, GK5, OLIG3, SPOP, DCLK3, EMP2, KCNK6, GPR26, MSH6, SHOX2, TSC1, ONECUT3, ASH1L, NEURL1B, GPX8, SGK3, RNF152, NAV2, IGSF9B, CST3, AICDA, NUDT3, FAM53B,
ANKRD28, EXOC7, HHIP, ZC2HC1A, TBXA2R, CSNK2A1, ZDHHC21, EVC2, GATM, SULT1C4, FGF9, SSR3, RAP2B, CYSLTR2, PHF3, QPRT, CIMIP2B, HIBADH, TENT5A, CFHR5, ELAVL3, ENTPD5, CRISP1, WDR59, KLHL14,
CD86, C8orf44-SGK3, RBM20, WDR77, STARD7, ZSCAN23, IL6R, FBXL20, RHOG, FRMD3, ATP1A3, STAT5A, DR1, NFIX, CFAP97D1, TRIM10, MEI1, FAM151B, TBL2, MX2, GDAP1L1, KLF2, TM4SF20, HSPA5, CYLD,
SERPINF2, CHD9, RNF157, PAK6, GABRA1, CALHM5, TMEM43, ACER3, TIMM10, MTFR1L, NLGN4X, TSHZ2, TTF2, PITPNM3, GIN1, DGKD, CD200, C2CD2L, DPF3, PCDH17, PLEKHA2, EGFLAM, RWDD1, USP37, LPP,
PLA2G7, SEMA3E, MICA, RFT1, NUP42, HIP1, CAPN6, LTF, YY2, SUGT1, JAG2, DENND5B, EMX2, CADM2, FBXO2, P2RX7, PIP4P2, TSKU, PGM2L1, USP32, CELF1, LZIC, EHD4, EPHX2, POU2F1,
SPIB, PLAAT3, ATXN7, WDR3, COG6, FBXL16, ZSCAN2, ANGPTL7, SPRY3, HRK, CABP7, MYBPC1, LIMS3, GFPT1, NECTIN4, OPRM1, TECPR2, TRIM33, ZNF878, CACNG8, FKBP9, YAE1, TRABD2A, FAM9C, TOR1AIP2,
CCL16, PLPP3, TLX1, IFI44L, LIMS4, KMT2A, DHX33, ANTXR2, SPATS2L, SLC5A12, SIK2, SLC25A32, ATP9A, RDX, BICC1, PDGFA, ADPRH, HOXB5, HRH1, GALC, ATXN1, SRM, ATP6AP1L, CDH8, C1orf115,
KLF13, MYOCD, FAXC, NPTX1, HOXA13, CD68, TRIB2, RSL1D1, VAMP8, MGRN1, ASCL1, PLCL1, TMX4, KLHL28, SH3PXD2A, GATD3, FMN1

Weak evidence from HITS-CLIP, PMID 24906430 (5):
- MARCHF4 (membrane associated ring-CH-type finger 4)
- CPEB3 (cytoplasmic polyadenylation element binding protein 3)
- IL5RA (interleukin 5 receptor subunit alpha)
- CD300E (CD300e molecule)
- TNS1 (tensin 1)

Weak evidence from HITS-CLIP, PMID 27418678 (3):
- LAX1 (lymphocyte transmembrane adaptor 1)
- RBM26 (RNA binding motif protein 26)
- ZBTB20 (zinc finger and BTB domain containing 20)

Weak evidence from HITS-CLIP, PMID 28735896 (1):
- LARP4B (La ribonucleoprotein 4B)

Weak evidence from PAR-CLIP, HITS-CLIP, PMID 21572407 (1):
- TMCO1 (transmembrane and coiled-coil domains 1)

Weak evidence from PAR-CLIP, PMID 20371350 (13):
- ZNF468 (zinc finger protein 468)
- ZNF611 (zinc finger protein 611)
- ZNF286A (zinc finger protein 286A)
- ZNF207 (zinc finger protein 207)
- ZNF286B (zinc finger protein 286B (pseudogene))
- ZNF415 (zinc finger protein 415)
- HMGB2 (high mobility group box 2)
- RPS21 (ribosomal protein S21)
- ZNF23 (zinc finger protein 23)
- ZNF431 (zinc finger protein 431)
- HNRNPA0 (heterogeneous nuclear ribonucleoprotein A0)
- ARF6 (ARF GTPase 6)
- ZNF83 (zinc finger protein 83)

Weak evidence from PAR-CLIP, PMID 21572407 (8):
- ADIPOR2 (adiponectin receptor 2)
- MYORG (myogenesis regulating glycosidase)
- NUP37 (nucleoporin 37)
- RRAGC (Ras related GTP binding C)
- SLC6A8 (solute carrier family 6 member 8)
- TRIM8 (tripartite motif containing 8)
- ZNF117 (zinc finger protein 117)
- ZNF439 (zinc finger protein 439)

Weak evidence from PAR-CLIP, PMID 22012620 (8):
LRP6, GRIN2B, LSAMP, FIGN, TRUB1, SNRK, PKIA, MLLT10

Weak evidence from PAR-CLIP, PMID 22100165 (4):
- HMX3 (H6 family homeobox 3)
- ZNF99 (zinc finger protein 99)
- KARS1 (lysyl-tRNA synthetase 1)
- HLA-DOA (major histocompatibility complex, class II, DO alpha)

Weak evidence from PAR-CLIP, PMID 22291592 (1):
- SEC63 (SEC63 protein translocation regulator)

Weak evidence from PAR-CLIP, PMID 23446348 (7):
FOXN2, HSF5, PRORP, TUBB4A, ZNF616, ZNF701, ZNF90

Weak evidence from PAR-CLIP, PMID 23592263 (3):
- CYP1A1 (cytochrome P450 family 1 subfamily A member 1)
- STAT3 (signal transducer and activator of transcription 3)
- GNB1L (G protein subunit beta 1 like)

Weak evidence from PAR-CLIP, PMID 23708386 (1):
- EDN3 (endothelin 3)

Weak evidence from PAR-CLIP, PMID 24398324 (4):
- PTCH2 (patched 2)
- ZNF667 (zinc finger protein 667)
- ZNF669 (zinc finger protein 669)
- ZNF791 (zinc finger protein 791)

Weak evidence from PAR-CLIP, PMID 26701625 (5):
HDGF, LIF, TRAF7, UHMK1, ZFP36L1

Weak evidence from PAR-CLIP, PMID 27292025 (2):
PPEF1, RO60

microRNA: hsa-miR-6833-3p
